microRNA: hsa-miR-191-5p
Species: Homo sapiens
Database: miRTarBase
Content: experimentally tested microRNA to target interactions; genes are those of the organism named

Repressed targets with strong evidence (19):
- NDST1 (N-deacetylase and N-sulfotransferase 1): GFP reporter assay, qRT-PCR, Western blot (site GCCAGCAGAGGUCCAUUCCGUUC, GCCAGCAGAGGUCCUUAGCCUAC ); PMID 21947487
- SOX4 (SRY-box transcription factor 4): Immunohistochemistry, Immunoprecipitaion, Luciferase reporter assay, Microarray, qRT-PCR; Immunoprecipitation, In situ hybridization, Luciferase assay, Microarray, Northern blot, QRTPCR, Western blot; PMID 20924108, 23505378
- CTDSP2 (CTD small phosphatase 2): Immunoprecipitation, In situ hybridization, Luciferase assay, Microarray, Northern blot, QRTPCR, Western blot; PMID 23505378
- SLC16A2 (solute carrier family 16 member 2): Immunoprecipitation, In situ hybridization, Luciferase assay, Microarray, Northern blot, QRTPCR, Western blot; PMID 23505378
- YBX3 (Y-box binding protein 3): Immunoprecipitation, In situ hybridization, Luciferase assay, Microarray, Northern blot, QRTPCR, Western blot; PMID 23505378
- BASP1 (brain abundant membrane attached signal protein 1): qRT-PCR, Luciferase reporter assay, Immunoblot, Western blot; PMID 25252218
- RPS6KA3 (ribosomal protein S6 kinase A3): Flow, Luciferase reporter assay, Microarray, Next Generation Sequencing (NGS), qRT-PCR, Western blot; PMID 25992613
- EGR1 (early growth response 1): Immunoprecipitation, In situ hybridization, Luciferase assay, Microarray, Northern blot, QRTPCR, Western blot; PMID 23505378
- MDM4 (MDM4 regulator of p53): Luciferase reporter assay (site TGAACATTTCACCTTGCGCACCTG); Luciferase reporter assay (site UUGCCUUA); Luciferase reporter assay, qRT-PCR; PMID 21084273, 25670033, 33082452
- IL1A (interleukin 1 alpha): Immunohistochemistry, Immunoprecipitaion, Luciferase reporter assay, Microarray, qRT-PCR; PMID 20924108
- CCND2 (cyclin D2): Immunoprecipitation, In situ hybridization, Luciferase assay, Microarray, Northern blot, QRTPCR, Western blot; PMID 23505378
- NOTCH2 (notch receptor 2): Flow, Luciferase reporter assay, Microarray, Next Generation Sequencing (NGS), qRT-PCR, Western blot; PMID 25992613
- CEBPB (CCAAT enhancer binding protein beta): Luciferase reporter assay, qRT-PCR, Western blot; PMID 25094047, 25784653
- TET1 (tet methylcytosine dioxygenase 1): Luciferase reporter assay, Western blotting, qRT-PCR; PMID 32003827
- LRRC8A (leucine rich repeat containing 8 VRAC subunit A): Immunoprecipitation, In situ hybridization, Luciferase assay, Microarray, Northern blot, QRTPCR, Western blot; PMID 23505378
- CDK6 (cyclin dependent kinase 6): Luciferase reporter assay, qRT-PCR, Western blot (site GCAUAAUUAUUCUUAUUCCGUUU); PMID 22683624
- TMC7 (transmembrane channel like 7): Immunohistochemistry, Immunoprecipitaion, Luciferase reporter assay, Microarray, qRT-PCR; PMID 20924108
- CDK9 (cyclin dependent kinase 9): Flow, Luciferase reporter assay, Microarray, Next Generation Sequencing (NGS), qRT-PCR, Western blot; PMID 25992613
- SATB1 (SATB homeobox 1): Luciferase reporter assay, qRT-PCR, Western blot (site UAAUUUUUUGGAAGUUUCCGUUA); Luciferase reporter assay, qRT-PCR, Western blot (site UAAUUUUUUGGAAGUUUCCGUUA, UAAUUUUUUGGAAGUUUGGCUUA); Immunoprecipitation, In situ hybridization, Luciferase assay, Microarray, Northern blot, QRTPCR, Western blot; PMID 22683624, 23542418, 23505378

Weak evidence from CLASH, PMID 23622248 (34):
- EIF3I (eukaryotic translation initiation factor 3 subunit I)
- PPIAL4G (peptidylprolyl isomerase A like 4G)
- BRAF (B-Raf proto-oncogene, serine/threonine kinase)
- AGL (amylo-alpha-1,6-glucosidase and 4-alpha-glucanotransferase)
- GBA1 (glucosylceramidase beta 1)
- RPL37 (ribosomal protein L37)
- RPIA (ribose 5-phosphate isomerase A)
- MCFD2 (multiple coagulation factor deficiency 2, ER cargo receptor complex subunit)
- HNRNPUL1 (heterogeneous nuclear ribonucleoprotein U like 1)
- HSD17B12 (hydroxysteroid 17-beta dehydrogenase 12)
- IRS4 (insulin receptor substrate 4)
- ATF6 (activating transcription factor 6)
- ACSS1 (acyl-CoA synthetase short chain family member 1)
- SRGAP2 (SLIT-ROBO Rho GTPase activating protein 2)
- BCOR (BCL6 corepressor)
- AACS (acetoacetyl-CoA synthetase)
- HNRNPM (heterogeneous nuclear ribonucleoprotein M)
- GOLGA7 (golgin A7)
- CYTH2 (cytohesin 2)
- TARS1 (threonyl-tRNA synthetase 1)
- ENAH (ENAH actin regulator)
- BZW2 (basic leucine zipper and W2 domains 2)
- RABL6 (RAB, member RAS oncogene family like 6)
- PSMA2 (proteasome 20S subunit alpha 2)
- RAD21 (RAD21 cohesin complex component)
- PDHA1 (pyruvate dehydrogenase E1 subunit alpha 1)
- MTSS2 (MTSS I-BAR domain containing 2)
- PSAP (prosaposin)
- TMEM33 (transmembrane protein 33)
- HNRNPA2B1 (heterogeneous nuclear ribonucleoprotein A2/B1)
- DCUN1D2 (defective in cullin neddylation 1 domain containing 2)
- RRN3 (RNA polymerase I transcription factor RRN3)
- ACSL1 (acyl-CoA synthetase long chain family member 1)
- UHRF1 (ubiquitin like with PHD and ring finger domains 1)

Weak evidence from HITS-CLIP, PMID 23313552 (2):
- SPATA2 (spermatogenesis associated 2)
- USP37 (ubiquitin specific peptidase 37)

Weak evidence from HITS-CLIP, PMID 28735896 (1):
- RGS2 (regulator of G protein signaling 2)

Weak evidence from PAR-CLIP, PMID 21572407 (5):
- PURB (purine rich element binding protein B)
- RCC2 (regulator of chromosome condensation 2)
- MFAP3 (microfibril associated protein 3)
- PPP1R14C (protein phosphatase 1 regulatory inhibitor subunit 14C)
- SLC7A1 (solute carrier family 7 member 1)

Weak evidence from PAR-CLIP, PMID 22100165 (1):
- CCDC88C (coiled-coil and HOOK domain protein 88C)

Weak evidence from PAR-CLIP, PMID 23592263 (5):
BICD2 DCAF15 DHCR24 FN3KRP KNL1

Weak evidence from PAR-CLIP, PMID 23708386 (1):
EMX2

Weak evidence from PAR-CLIP, PMID 24398324 (1):
- CASTOR2 (cytosolic arginine sensor for mTORC1 subunit 2)

Weak evidence from PAR-CLIP, PMID 26701625 (5):
- AMMECR1L (AMMECR1 like)
- NPLOC4 (NPL4 homolog, ubiquitin recognition factor)
- PISD (phosphatidylserine decarboxylase)
- SOCS7 (suppressor of cytokine signaling 7)
- TJAP1 (tight junction associated protein 1)

Weak evidence from PAR-CLIP, PMID 27292025 (1):
- LPP (LIM domain containing preferred translocation partner in lipoma)

Weak evidence from Sequencing, PMID 20371350 (4):
MPST, PI4KB, TLE1, TNPO2
